Reaction: sn-glycerol 3-phosphate (MNXM66) + Alcohol (MNXM730847) = Glycerophosphodiester (MNXM730711) + H2O (WATER)
Not balanced or not checked.
Compounds:
- sn-glycerol 3-phosphate (MNXM66; chebi:57597), C3H7O6P, charge -2, SMILES O=P([O-])([O-])OC[C@H](O)CO
- Alcohol (MNXM730847; seedM:cpd00057), HO*, charge 0, SMILES [*]O[H]
- Glycerophosphodiester (MNXM730711; seedM:cpd02000), C3H7O6P*, charge -1, SMILES [*]OP(=O)([O-])OC[C@H](O)CO
- H2O (WATER; mnx:WATER), H2O, charge 0, SMILES [H]O[H]

The same reaction in each source database:
- ModelSEED: H2O + Glycerophosphodiester = Alcohol + H+ + Glycerol-3-phosphate

Names: Glycerophosphodiester glycerophosphohydrolase; R00857; glycerophosphodiester phosphodiesterase
EC numbers: 3.1.4.46 (glycerophosphodiester phosphodiesterase)
Source identifiers: ModelSEED rxn00622
MetaNetX MNXR147084
